RHEA:71975: glutathione(out) + 3 Na(+)(out) = glutathione(in) + 3 Na(+)(in)

Left side:
- glutathione [glutathionate(1−)] (outside): CHEBI:57925; formula C10H16N3O6S, charge -1; SMILES [NH3+][C@@H](CCC(=O)N[C@@H](CS)C(=O)NCC(=O)[O-])C(=O)[O-]
- 3 x Na(+) [sodium(1+)] (outside): CHEBI:29101; formula Na, charge 1; SMILES [Na+]
Right side:
- glutathione [glutathionate(1−)] (inside): CHEBI:57925; formula C10H16N3O6S, charge -1; SMILES [NH3+][C@@H](CCC(=O)N[C@@H](CS)C(=O)NCC(=O)[O-])C(=O)[O-]
- 3 x Na(+) [sodium(1+)] (inside): CHEBI:29101; formula Na, charge 1; SMILES [Na+]
Reaction SMILES (left to right): [NH3+][C@@H](CCC(=O)N[C@@H](CS)C(=O)NCC(=O)[O-])C(=O)[O-].[Na+].[Na+].[Na+]>>[NH3+][C@@H](CCC(=O)N[C@@H](CS)C(=O)NCC(=O)[O-])C(=O)[O-].[Na+].[Na+].[Na+]
Status: approved, transport across a membrane, chemically balanced.

Literature: PMID:24247155, PMID:6501304
